Reactions and enzymes of one metabolic pathway
1. salicylate 2-O-beta-D-glucoside = 2,5-dihydroxybenzoate 2-O-beta-D-glucoside
   enzyme: no enzyme assigned
   note: The hydroxyl donor and the reducing agent for this reaction have not yet been determined but this reaction has been observed through radiotracer experiments in two different ecotypes of Arabidopsis thaliana |CITS: [18248508]|.; natural substrates
   ids: MetaCyc RXN-11704
Gene names in square brackets are Swiss-Prot proteins with that EC number.

Pathway: salicylate glucosides biosynthesis I (MetaCyc pathway; reactions matched in BKMS-react)